MNXR170782: reaction in the MetaNetX namespace

Reaction: 6 oxidized [2Fe-2S]-[ferredoxin] (MNXM1089881) + 4alpha-methyl-5alpha-ergosta-8,14,24(28)-trien-3beta-ol (MNXM2619) + formate (MNXM39) + 4 H2O (WATER) = 6 reduced [2Fe-2S]-[ferredoxin] (MNXM1089882) + obtusifoliol (MNXM732526) + 3 O2 (MNXM735438)
Not balanced or not checked.

The same reaction in each source database:
- Rhea 56756: obtusifoliol + 6 reduced [2Fe-2S]-[ferredoxin] + 3 O2 + 5 H(+) = 4alpha-methyl-5alpha-ergosta-8,14,24(28)-trien-3beta-ol + formate + 6 oxidized [2Fe-2S]-[ferredoxin] + 4 H2O
